One subsystem of Kulyashov2020 - Genome-Scale Metabolic Model for Geobacillus icigianus (BioModels BIOMD0000001091), a genome-scale metabolic model of Geobacillus icigianus: 14 reactions and 40 genes.
The model assigns no subsystems; reactions are grouped by the KEGG pathway of their KEGG reaction, so a group may be only a fragment of its pathway.

- 5-Hydroxyindoleacetaldehyde + H2O + O2 ⇌ 5-Hydroxyindoleacetate + H2O2 + H+ in the cytosol. 5-hydroxyindoleacetaldehyde:oxygen oxidoreductase (EC 1.2.3.1), encoded by KFX35663.1. KEGG R04904; MetaNetX MNXR109206.
- O2 + L-Tryptophan → CO2 + H2O + Indole-3-acetamide in the cytosol. L-tryptophan:oxygen 2-oxidoreductase (decarboxylating) (EC 1.13.12.3), encoded by EP10_03025. Rhea 16166, 16168; KEGG R00679; MetaNetX MNXR106639.
- H2O + Indole-3-acetamide → Indoleacetate + NH3 in the cytosol. Indole-3-acetamide amidohydrolase (EC 3.5.1.4), encoded by EP10_00115. Rhea 34374; KEGG R03096; MetaNetX MNXR95814.
- H2O + 3-Hydroxy-L-kynurenine → 3-Hydroxyanthranilate + L-Alanine + H+ in the cytosol. 3-Hydroxy-L-kynurenine hydrolase (EC 3.7.1.3), encoded by KFX31998.1 and EP10_13595. Rhea 25146; KEGG R02668; MetaNetX MNXR100656.
- 2 3-Hydroxyanthranilate + 4 O2 ⇌ Cinnavalininate + 2 H2O2 + 2 H+ + 2 O2- in the cytosol. Hydorogen-peroxide:hydrogen-peroxide oxidoreductase (EC 1.11.1.6, 1.11.1.21), encoded by EP10_13695. KEGG R02670; MetaNetX MNXR107655, MNXR136769.
- 2-Oxoadipate + NAD + NH3 ⇌ o-Aminomuconate + H2O + 2 H+ + NADH in the cytosol. rxn01421 (EC 1.5.1.-), encoded by KFX30870.1. KEGG R01937; MetaNetX MNXR107240.
- 2-Oxoadipate + NADP + NH3 ⇌ o-Aminomuconate + H2O + 2 H+ + NADPH in the cytosol. R01938 (EC 1.5.1.-), encoded by KFX30870.1. KEGG R01938; MetaNetX MNXR95807.
- (S)-3-Hydroxybutyryl-CoA + NAD ⇌ Acetoacetyl-CoA + H+ + NADH in the cytosol. (S)-3-Hydroxybutanoyl-CoA:NAD+ oxidoreductase (EC 1.1.1.211, 1.1.1.35), encoded by (EP10_12560 and EP10_03770 and KFX35510.1 and EP10_17485) or (EP10_12560 and KFX35510.1 and EP10_03770 and EP10_17485). Rhea 30802; KEGG R01975; MetaNetX MNXR100541.
- 2 Acetyl-CoA ⇌ Acetoacetyl-CoA + CoA in the cytosol. Acetyl-CoA:acetyl-CoA C-acetyltransferase (EC 2.3.1.9), encoded by EP10_13755 or (EP10_03775 and EP10_12565 and EP10_18145 and EP10_17490) or (KFX35511.1 and EP10_17490 and KFX31217.1 and EP10_18145 and EP10_12565 and KFX31820.1 and EP10_03775 and KFX31002.1). Rhea 21039; KEGG R00238; MetaNetX MNXR95194.
- 5-(2'-Formylethyl)-4,6-dihydroxypicolinate + H2O + NADP ⇌ 5-(2'-Carboxyethyl)-4,6-dihydroxypicolinate + 2 H+ + NADPH in the cytosol. rxn03366 (EC 1.2.1.-), encoded by EP10_17245 and KFX31171.1. KEGG R04917; MetaNetX MNXR109217.
- 5-(2'-Formylethyl)-4,6-dihydroxypicolinate + H2O + NAD ⇌ 5-(2'-Carboxyethyl)-4,6-dihydroxypicolinate + 2 H+ + NADH in the cytosol. rxn03365 (EC 1.2.1.-), encoded by EP10_17245 and KFX31171.1. KEGG R04916; MetaNetX MNXR109216.
- (S)-3-Hydroxybutyryl-CoA ⇌ Crotonyl-CoA + H2O in the cytosol. (S)-3-Hydroxybutanoyl-CoA hydro-lyase (EC 4.2.1.17, 4.2.1.-, 4.2.1.55), encoded by EP10_18135 and KFX34218.1 and KFX33335.1 and EP10_09775 and EP10_06060 and KFX31668.1 and EP10_12550 and KFX33662.1 and KFX34694.1 and KFX32533.1 and EP10_14565 and KFX31000.1 and EP10_12545 and KFX32534.1. Rhea 26561; KEGG R03026; MetaNetX MNXR97883.
- O2 + L-Tryptophan → N-Formylkynurenine in the cytosol. L-tryptophan:oxygen 2,3-oxidoreductase (decyclizing) (EC 1.13.11.52, 1.13.11.11), encoded by (EP10_13585 and KFX31996.1) or (EP10_13585 and KFX31996.1). Rhea 24539; KEGG R00678; MetaNetX MNXR140843, MNXR104944.
- N-Formylkynurenine + H2O ⇌ L-Kynurenine + Formate + H+ in the cytosol. N-Formyl-L-kynurenine amidohydrolase (EC 3.5.1.9), encoded by EP10_13580 or KFX31995.1. Rhea 13012; KEGG R01959; MetaNetX MNXR140022, MNXR99596.

Subsystem: Tryptophan metabolism